slc7
Organism: Homo sapiens
Source: Surfaceome, functional category of intercellular communication
Parent category: transporter

Members (9):
SLC7A1, SLC7A10, SLC7A14, SLC7A2, SLC7A3, SLC7A4, SLC7A5, SLC7A6, SLC7A9